Pathway figure: A three-stage pathway for tau-dependent cell cycle re-entry induced by AB1–42 oligomers
Paper: Amyloid-β signals through tau to drive ectopic neuronal cell cycle re-entry in Alzheimer's disease. Matthew E. Seward, et al. J Cell Sci. 2013 Mar 1;126(5):1278-1286. PMC3635465, F7

Caption: A three-stage pathway for tau-dependent cell cycle re-entry induced by Aβ1–42 oligomers. The pathway includes three sequential steps: (1) Aβ1–42 oligomer-induced activation of fyn, PKA and CaMKII; (2) phosphorylation by these kinases of tau at Y18, S409 and at S416, respectively; and (3) exit of neurons from G0 into G1.
